N(6)-acetyl-L-lysyl-[alpha-tubulin] (cpd42130) in ModelSEED biochemistry

Formed in:
- Acetyl-CoA + L-lysyl-[alpha-tubulin] <=> CoA + H+ + N(6)-acetyl-L-lysyl-[alpha-tubulin] (rxn48974)
Consumed in:
- H2O + N(6)-acetyl-L-lysyl-[alpha-tubulin] <=> Acetate + L-lysyl-[alpha-tubulin] (rxn49419)